KHDRBS3 (Homo sapiens): relations recorded in Comparative Toxicogenomics Database
This database curates links between chemicals and genes. Its gene-to-gene pairs are inferred by rule, often only because both genes are linked to the same chemical, so the cited papers may not show a direct effect.

KHDRBS3 has its expression controlled by PPARA [PMID 19710929].
KHDRBS3 has its state changed by ABCB1 [PMID 25728017, 28903495]; ALAD [PMID 16341691, 19515364, 20510440, 28903495, 30025905, 30081045]; ALDH2 [PMID 28212632, 28903495]; BACH1 [PMID 28903495, 36096218]; GCLM [PMID 25728017, 28903495]; GSTT1 [PMID 25728017, 28903495]; HECTD4 [PMID 28212632, 28903495]; MT2A [PMID 22005883, 28903495]; MYL2 [PMID 28212632, 28903495]; SLC11A2 [PMID 25483413, 28903495]; SLC4A7 [PMID 17687451, 28903495]; STIM1 [PMID 24953315, 28903495]; TRPC1 [PMID 24953315, 28903495]; VDR [PMID 19515364, 20692022, 23433214, 28903495].
KHDRBS3 is affected by 2,3,7,8-tetrachlorodibenzodioxine [PMID 22574217]; Copper [PMID 24690739]; FR900359 [PMID 37730182]; N(alpha)-methyl-L-tryptophan [PMID 31054353]; benzo[a]pyrene [PMID 27901495]; bisphenol A [PMID 25181051, 27685785, 29275510, 30816183, 31601247, 31715268 and 1 more]; carbamazepine [PMID 25979313]; cisplatin [PMID 19561079]; cobalt dichloride [PMID 19320972]; deguelin [PMID 33512557]; deoxynivalenol [PMID 31863870]; diethyl maleate [PMID 33545341]; disulfiram [PMID 24690739]; fulvestrant [PMID 31601247]; ivermectin [PMID 32959892]; lead(0) [PMID 28903495]; leflunomide [PMID 28988120]; methotrexate [PMID 17379860]; paracetamol [PMID 21420995, 29067470]; pentanal [PMID 26079696]; phenobarbital [PMID 19159669, 23091169]; pirinixic acid [PMID 19710929]; potassium chromate [PMID 22714537]; ribonucleotide; rotenone [PMID 33512557].
KHDRBS3 is affected by sodium arsenite [PMID 17879257]; sunitinib [PMID 31533062]; temozolomide [PMID 31758290]; testosterone [PMID 33359661]; tunicamycin [PMID 29453283]; urethane [PMID 28818685]; valproic acid [PMID 24535564, 24935251, 28001369].